The pathway of sinapate ester biosynthesis in Arabidopsis
Related Arabidopsis Serine Carboxypeptidase-Like Sinapoylglucose Acyltransferases Display Distinct But Overlapping Substrate Specificities. Christopher M. Fraser, et al. Plant Physiol. 2007 Aug;144(4):1986-1999. PMC1949888, Figure 1

The pathway of sinapate ester biosynthesis in Arabidopsis. Multiple steps are required for the conversion of Phe to sinapic acid via p-coumaroyl-CoA. The enzymes required for the synthesis of sinapate esters in developing seeds are SGT and SCT. Upon germination, sinapoylcholinesterase (SCE) catalyzes the hydrolysis of seed reserves of sinapoylcholine, and SGT and SMT convert the released sinapate into sinapoylmalate. SST catalyzes the conversion of two molecules of sinapoyl-Glc to 1,2-disinapoyl-Glc and compound 1, a biosynthetic route that is predominant in etiolated seedlings. Dashed arrows indicate one possible route to the biosynthesis of compound 1, a reaction dependent upon SST. The action of SAT is required for the sinapoylation of Arabidopsis anthocyanins. Double arrows proceeding from p-coumaroyl-CoA indicate the biosynthesis of the cyanidin derivative via flavonoid metabolism and the subsequent acylation of the anthocyanin, presumably by a p-coumaroyl-CoA-dependent acyltransferase. This biosynthetic pathway yields one possible substrate for SAT, 3-O-(6-O-p-coumaroyl-2-O-β-d-xylopyranosyl-β-d-glucopyranosyl)-5-O-(6-O-malonyl-β-d-glucopyranosyl) cyanidin (A5; nomenclature from ), sinapoylation of which would result in the production of 3-O-[6-O-(4-O-β-d-glucopyranosyl-p-coumaroyl)-2-O-(2-O-sinapoyl-β-d-xylopyranosyl)-β-d-glucopyranosyl]-5-O-(6-O-malonyl-β-d-glucopyranosyl) cyanidin (A11).
